iEC1356_Bl21DE3: Reactions with no subsystem
Organism: Escherichia coli BL21(DE3)
78 reactions and 38 genes.

1. DsbG:glutathione thiotransferase
   Periplasmic disulfide isomerase/thiol-disulphide oxidase (oxidized) + 2 Reduced glutathione => Periplasmic disulfide isomerase/thiol-disulphide oxidase (reduced) + Oxidized glutathione  (periplasm)
   Genes: ECD_RS02895

2. DsbC:glutathione thiotransferase
   Protein disulfide isomerase II (oxidized) + 2 Reduced glutathione => Protein disulfide isomerase II (reduced) + Oxidized glutathione  (periplasm)
   Genes: ECD_RS14250

3. DsbD reductase
   Fused thiol:disulfide interchange protein (oxidized) + Reduced thioredoxin => Fused thiol:disulfide interchange protein (reduced) + Oxidized thioredoxin  (cytosol)
   Genes: (dipZ and ECD_RS12890) or (dipZ and ECD_RS19125)

4. Glutaredoxin reductase, EC 1.8.4.2
   Glutaredoxin (oxidized) + 2 Reduced glutathione => Glutaredoxin (reduced) + Oxidized glutathione  (cytosol)
   Genes: ECD_RS05660 or ECD_RS18130 or ECD_RS08520 or ECD_RS04540

5. Phosphonate hydrogenase (periplasm)
   H2O + Phosphonate => Hydrogen + Phosphate  (periplasm)
   Genes: ECD_RS01735

6. Flavodoxin reductase (NADPH), EC 1.19.1.1
   Flavodoxin (oxidized) - obsolete + H+ + NADPH => Flavodoxin (reduced) - obsolete + NADP+  (cytosol)
   Genes: (ECD_RS03290 and ECD_RS19970) or (ECD_RS14260 and ECD_RS19970)

7. dihydrophenylacetyl CoA Hydratase
   1,2-Dihydroxy-1,2-dihydrophenylacetyl-CoA => 2 Hydroxyphenylacetyl CoA + H2O  (cytosol)

8. dihydrophenylacetyl CoA Hydratase
   2 3 Dihydroxy 2 3 dihydrophenylacetyl CoA => 3 Hydroxyphenylacetyl CoA + H2O  (cytosol)

9. mannosyltransferase I  LPS O6 antigen biosynthesis
   GDP-D-mannose + Undecaprenyl diphospho N-acetyl-glucosamine => GDP + Mannosyl N acetylglucosamyl undecaprenyl diphosphate  (cytosol)

10. mannosyltransferase II  LPS O6 antigen biosynthesis
   GDP-D-mannose + Mannosyl N acetylglucosamyl undecaprenyl diphosphate => GDP + Mannosyl mannosyl N acetylglucosamyl undecaprenyl diphosphate  (cytosol)

11. galactosyltransferase I  LPS O6 antigen biosynthesis
   Mannosyl mannosyl N acetylglucosamyl undecaprenyl diphosphate + UDP-N-acetyl-D-galactosamine => N acetylgalactosamyl mannosyl mannosyl N acetylglucosamyl undecaprenyl diphosphate + UDP  (cytosol)

12. glucosyltransferase I  LPS O16 antigen biosynthesis
   N acetylgalactosamyl mannosyl mannosyl N acetylglucosamyl undecaprenyl diphosphate + UDPglucose => O6 antigen undecaprenyl diphosphate + UDP  (cytosol)

13. arabinose modified core oligosaccharide lipid A transport via vector  periplasm to extracellular
   Periplasmic lipid A binding protein + 4-Amino-4-deoxy-L-arabinose modified core oligosaccharide lipid A => 4 Amino 4 deoxy L arabinose modified core oligosaccharide lipid A  (periplasm)
   Genes: (ECD_RS15965 and ECD_RS21730 and ECD_RS21735) or (ECD_RS15965 and ECD_RS21730 and ECD_RS21735 and ECD_RS15955)

14. cold Lipid A periplasm transport via vector periplasm to extracellular
   Periplasmic lipid A binding protein + Cold adapted KDO(2)-lipid (A) => Cold adapted KDO 2 lipid A  (periplasm)
   Genes: (ECD_RS15965 and ECD_RS21730 and ECD_RS21735) or (ECD_RS15965 and ECD_RS21730 and ECD_RS21735 and ECD_RS15955)

15. core oligosaccharide lipid IVa hexadecanoate transferase  n C16 0   extracellular membrane
   H+ + Hexadecanoate (n-C16:0) + 2,3,2'3'-Tetrakis(beta-hydroxymyristoyl)-D-glucosaminyl-1,6-beta-D-glucosamine 1,4'-bisphosphate => H2O + Lipid IVa with palmitoyl  (extracellular space)

16. core oligosaccharide lipid A transport via vector  periplasm to extracellular
   Periplasmic lipid A binding protein + Core oligosaccharide lipid A => Core oligosaccharide lipid A with abundances  (periplasm)
   Genes: (ECD_RS15965 and ECD_RS21730 and ECD_RS21735) or (ECD_RS15965 and ECD_RS21730 and ECD_RS21735 and ECD_RS15955)

17. enterobacterial common antigen  x4  core oligosaccharide lipid A transport  periplasm to extracellular
   Periplasmic lipid A binding protein + (enterobacterial common antigen)x4 core oligosaccharide lipid A => enterobacterial common antigen x4 core oligosaccharide lipid A  (periplasm)
   Genes: (ECD_RS15965 and ECD_RS21730 and ECD_RS21735) or (ECD_RS15965 and ECD_RS21730 and ECD_RS21735 and ECD_RS15955)

18. glucosyltransferase II  LPS R1 core synthesis
   R1 glucosyl glucosyl inner core oligosaccharide lipid A + UDPglucose => R1 glucosyl glucosyl glucosyl inner core oligosaccharide lipid A + H+ + UDP  (cytosol)

19. glucosyltransferase II  LPS R1 core synthesis
   R1 glucosyl glucosyl inner core oligosaccharide lipid A with laurate + UDPglucose => R1 glucosyl glucosyl glucosyl inner core oligosaccharide lipid A with laurate + H+ + UDP  (cytosol)

20. RXN-8643
   2-hydroxy-3-oxosuccinate(2-) + H+ + NADH <=> (2R,3S)-tartrate + NAD+  (cytosol)
   Genes: ECD_RS09295

21. TARTRATE-DEHYDROGENASE-RXN
   2-hydroxy-3-oxosuccinate(2-) + H+ + NADH <=> NAD+ + L-tartrate  (cytosol)
   Genes: ECD_RS09295

22. aldehyde dehydrogenase  4 hydroxyphenylacetaldehyde  NAD
   4-Hydroxyphenylacetaldehyde + H2O + NAD+ => 4 Hydroxyphenylacetic acid + 2 H+ + NADH  (cytosol)
   Genes: ECD_RS07245

23. HPA monooxygenase
   4 Hydroxyphenylacetic acid + H+ + NADH + O2 => 3-4-Dihydroxyphenylacetate + H2O + NAD+  (cytosol)
   Genes: ECD_RS22280 and ECD_RS22285

24. HPC 2 3 dioxygenase
   3-4-Dihydroxyphenylacetate + O2 => 5 Carboxymethyl 2 hydroxymuconic semialdehyde  (cytosol)
   Genes: ECD_RS22315

25. CHMS dehydrogenase
   5 Carboxymethyl 2 hydroxymuconic semialdehyde + H2O + NAD+ => 5 Carboxymethyl 2 hydroxymuconiC ACID + H+ + NADH  (cytosol)
   Genes: ECD_RS22320

26. CHM isomerase
   5 Carboxymethyl 2 hydroxymuconiC ACID <=> 5 oxo pent 3 ene 1 2 5 tricarboxylic acid  (cytosol)
   Genes: ECD_RS22310

27. OPET decarboxylase
   5 oxo pent 3 ene 1 2 5 tricarboxylic acid => CO2 + 2 hydroxy hepta 2 4 diene 1 7 dioic acid  (cytosol)
   Genes: ECD_RS22325

28. OPET isomerase
   2 hydroxy hepta 2 4 diene 1 7 dioic acid <=> 2 oxo hept 3 ene 1 7 dioic acid  (cytosol)
   Genes: ECD_RS22325

29. hydratase
   H2O + 2 oxo hept 3 ene 1 7 dioic acid => 2 4 dihydroxy hept 2 ene 1 7 dioic acid  (cytosol)
   Genes: ECD_RS22305

30. HHED aldolase
   2 4 dihydroxy hept 2 ene 1 7 dioic acid => Pyruvate + Succinic semialdehyde  (cytosol)
   Genes: ECD_RS11265

31. hydratase
   H2O + 2 hydroxy hepta 2 4 diene 1 7 dioic acid => 2 4 dihydroxy hept 2 ene 1 7 dioic acid  (cytosol)
   Genes: ECD_RS22305

32. Endotoxin Synthesis  phosphotransferase  n C16 1
   Core oligosaccharide lipid A + 1,2-dihexadec-9-enoyl-sn-glycerol 3-phosphate => 1,2-Diacyl-sn-glycerol (dihexadec-9-enoyl, n-C16:1) + Core oligosaccharide lipid A with 1' diphosphate  (periplasm)
   Genes: ECD_RS10915

33. Endotoxin Synthesis  lipid A Structures
   0.05 Core oligosaccharide lipid A with laurate + 0.3133 Core oligosaccharide lipid A with 1' diphosphate + 0.6267 Core oligosaccharide lipid A =>  (periplasm)

34. Endotoxin Synthesis  phosphotransferase  n C18 0
   Core oligosaccharide lipid A + 1,2-dioctadecanoyl-sn-glycerol 3-phosphate => 1,2-Diacyl-sn-glycerol (dioctadecanoyl, n-C18:0) + Core oligosaccharide lipid A with 1' diphosphate  (periplasm)
   Genes: ECD_RS10915

35. Endotoxin Synthesis  phosphotransferase  n C18 1
   Core oligosaccharide lipid A + 1,2-dioctadec-11-enoyl-sn-glycerol 3-phosphate => 1,2-Diacyl-sn-glycerol (dioctadec-11-enoyl, n-C18:1) + Core oligosaccharide lipid A with 1' diphosphate  (periplasm)
   Genes: ECD_RS10915

36. O6 antigen polymerase  periplasm
   2 O6 antigen undecaprenyl diphosphate => H+ + O6 antigen x2 undecaprenyl diphosphate + Undecaprenyl diphosphate  (periplasm)
   Genes: ECD_RS10175

37. O6 antigen polymerase  periplasm
   O6 antigen x2 undecaprenyl diphosphate + O6 antigen undecaprenyl diphosphate => H+ + O6 antigen x3 undecaprenyl diphosphate + Undecaprenyl diphosphate  (periplasm)
   Genes: ECD_RS10175

38. O6 antigen polymerase  periplasm
   O6 antigen x3 undecaprenyl diphosphate + O6 antigen undecaprenyl diphosphate => H+ + O6 antigen x4 undecaprenyl diphosphate + Undecaprenyl diphosphate  (periplasm)
   Genes: ECD_RS10175

39. O6 anitgen  x4  ligase  periplasm
   Core oligosaccharide lipid A + O6 antigen x4 undecaprenyl diphosphate => H+ + O6 antigen x4 core oligosaccharide lipid A + Undecaprenyl diphosphate  (periplasm)

40. O6 antigen  x4  core oligosaccharide lipid A transport  periplasm to extracellular
   Periplasmic lipid A binding protein + O6 antigen x4 core oligosaccharide lipid A => O6 antigen x4 core oligosaccharide lipid A  (periplasm)
   Genes: (ECD_RS15965 and ECD_RS21730 and ECD_RS21735) or (ECD_RS15965 and ECD_RS21730 and ECD_RS21735 and ECD_RS15955)

41. Endotoxin Synthesis  phosphorylase
   KDO 2 lipid A + Undecaprenyl diphosphate => KDO 2 lipid A with 1 diphosphate + Undecaprenyl phosphate  (periplasm)
   Genes: ECD_RS10915

42. Endotoxin Synthesis  lipid A Structures
   0.6267 KDO 2 lipid A + 0.05 KDO 2 lipid A with laurate + 0.3133 KDO 2 lipid A with 1 diphosphate => KDO(2)-lipid (A)  (periplasm)

43. Lipid A periplasm transport via vector periplasm to extracellular
   Periplasmic lipid A binding protein + KDO(2)-lipid (A) => KDO 2 lipid A  (periplasm)
   Genes: (ECD_RS15965 and ECD_RS21730 and ECD_RS21735) or (ECD_RS15965 and ECD_RS21730 and ECD_RS21735 and ECD_RS15955)

44. Endotoxin Synthesis  phosphorylase
   Core oligosaccharide lipid A + Undecaprenyl diphosphate => Core oligosaccharide lipid A with 1' diphosphate + Undecaprenyl phosphate  (periplasm)
   Genes: ECD_RS10915

45. Endotoxin Synthesis  phosphotransferase  n C12 0
   KDO 2 lipid A + 1,2-didodecanoyl-sn-glycerol 3-phosphate => 1,2-Diacyl-sn-glycerol (didodecanoyl, n-C12:0) + KDO 2 lipid A with 1 diphosphate  (periplasm)
   Genes: ECD_RS10915

46. Endotoxin Synthesis  phosphotransferase  n C14 0
   KDO 2 lipid A + 1,2-ditetradecanoyl-sn-glycerol 3-phosphate => 1,2-Diacyl-sn-glycerol (ditetradecanoyl, n-C14:0) + KDO 2 lipid A with 1 diphosphate  (periplasm)
   Genes: ECD_RS10915

47. Endotoxin Synthesis  phosphotransferase  n C14 1
   KDO 2 lipid A + 1,2-ditetradec-7-enoyl-sn-glycerol 3-phosphate => 1,2-Diacyl-sn-glycerol (ditetradec-7-enoyl, n-C14:1) + KDO 2 lipid A with 1 diphosphate  (periplasm)
   Genes: ECD_RS10915

48. Endotoxin Synthesis  phosphotransferase  n C16 0
   KDO 2 lipid A + 1,2-dihexadecanoyl-sn-glycerol 3-phosphate => 1,2-Diacyl-sn-glycerol (dihexadecanoyl, n-C16:0) + KDO 2 lipid A with 1 diphosphate  (periplasm)
   Genes: ECD_RS10915

49. Endotoxin Synthesis  phosphotransferase  n C16 1
   KDO 2 lipid A + 1,2-dihexadec-9-enoyl-sn-glycerol 3-phosphate => 1,2-Diacyl-sn-glycerol (dihexadec-9-enoyl, n-C16:1) + KDO 2 lipid A with 1 diphosphate  (periplasm)
   Genes: ECD_RS10915

50. Endotoxin Synthesis  phosphotransferase  n C18 0
   KDO 2 lipid A + 1,2-dioctadecanoyl-sn-glycerol 3-phosphate => 1,2-Diacyl-sn-glycerol (dioctadecanoyl, n-C18:0) + KDO 2 lipid A with 1 diphosphate  (periplasm)
   Genes: ECD_RS10915

51. Endotoxin Synthesis  phosphotransferase  n C18 1
   KDO 2 lipid A + 1,2-dioctadec-11-enoyl-sn-glycerol 3-phosphate => 1,2-Diacyl-sn-glycerol (dioctadec-11-enoyl, n-C18:1) + KDO 2 lipid A with 1 diphosphate  (periplasm)
   Genes: ECD_RS10915

52. Endotoxin Synthesis  phosphotransferase  n C12 0
   Core oligosaccharide lipid A + 1,2-didodecanoyl-sn-glycerol 3-phosphate => 1,2-Diacyl-sn-glycerol (didodecanoyl, n-C12:0) + Core oligosaccharide lipid A with 1' diphosphate  (periplasm)
   Genes: ECD_RS10915

53. FORMYLMETHIONINE-DEFORMYLASE-RXN
   N-formyl-L-methioninate + H2O => Formate + L-Methionine  (cytosol)
   Genes: ECD_RS16380

54. Endotoxin Synthesis  phosphotransferase  n C14 0
   Core oligosaccharide lipid A + 1,2-ditetradecanoyl-sn-glycerol 3-phosphate => 1,2-Diacyl-sn-glycerol (ditetradecanoyl, n-C14:0) + Core oligosaccharide lipid A with 1' diphosphate  (periplasm)
   Genes: ECD_RS10915

55. Endotoxin Synthesis  phosphotransferase  n C14 1
   Core oligosaccharide lipid A + 1,2-ditetradec-7-enoyl-sn-glycerol 3-phosphate => 1,2-Diacyl-sn-glycerol (ditetradec-7-enoyl, n-C14:1) + Core oligosaccharide lipid A with 1' diphosphate  (periplasm)
   Genes: ECD_RS10915

56. Endotoxin Synthesis  phosphotransferase  n C16 0
   Core oligosaccharide lipid A + 1,2-dihexadecanoyl-sn-glycerol 3-phosphate => 1,2-Diacyl-sn-glycerol (dihexadecanoyl, n-C16:0) + Core oligosaccharide lipid A with 1' diphosphate  (periplasm)
   Genes: ECD_RS10915

57. SUCROSE-PHOSPHORYLASE-RXN
   Phosphate + Sucrose => D-Fructose + D-Glucose 1-phosphate  (cytosol)
   Genes: ECD_RS06880

58. Endotoxin Synthesis myristoyl transferase
   KDO(2)-lipid IV(A) with laurate + Myristoyl-ACP (n-C14:0ACP) => Acyl carrier protein + KDO 2 lipid A  (cytosol)
   Genes: ECD_RS09610

59. heptosyltransferase I LPS core synthesis
   ADP-L-glycero-D-manno-heptose + KDO 2 lipid A => ADP + H+ + Heptosyl kdo2 lipidA  (cytosol)
   Genes: ECD_RS18180

60. heptosyltransferase II LPS core synthesis
   ADP-L-glycero-D-manno-heptose + Heptosyl kdo2 lipidA => ADP + H+ + Heptosyl heptosyl kdo2 lipidA  (cytosol)
   Genes: ECD_RS18175

61. LPS heptose kinase I LPS core synthesis
   ATP + Heptosyl heptosyl kdo2 lipidA => ADP + H+ + Phospho heptosyl heptosyl kdo2 lipidA  (cytosol)
   Genes: ECD_RS18225

62. heptosyltransferase III  LPS core synthesis
   ADP-L-glycero-D-manno-heptose + Phospho heptosyl heptosyl kdo2 lipidA => ADP + H+ + Heptosyl-phospho-heptosyl-heptosyl-kdo2-lipidA  (cytosol)
   Genes: ECD_RS18235

63. Endotoxin Synthesis  lauroyl transferase
   Dodecanoyl-ACP (n-C12:0ACP) + KDO(2)-lipid IV(A) with laurate => Acyl carrier protein + KDO 2 lipid A with laurate  (cytosol)
   Genes: ECD_RS09610

64. heptosyltransferase I LPS core synthesis
   ADP-L-glycero-D-manno-heptose + KDO 2 lipid A with laurate => ADP + H+ + Heptosyl kdo2 lipidA with laurate  (cytosol)
   Genes: ECD_RS18180

65. heptosyltransferase II LPS core synthesis
   ADP-L-glycero-D-manno-heptose + Heptosyl kdo2 lipidA with laurate => ADP + H+ + Heptosyl heptosyl kdo2 lipidA with laurate  (cytosol)
   Genes: ECD_RS18175

66. LPS heptose kinase I LPS core synthesis
   ATP + Heptosyl heptosyl kdo2 lipidA with laurate => ADP + H+ + Phospho heptosyl heptosyl kdo2 lipidA with laurate  (cytosol)
   Genes: ECD_RS18225

67. heptosyltransferase III  LPS core synthesis
   ADP-L-glycero-D-manno-heptose + Phospho heptosyl heptosyl kdo2 lipidA with laurate => ADP + H+ + Heptosyl phospho heptosyl heptosyl kdo2 lipidA with laurate  (cytosol)
   Genes: ECD_RS18235

68. glucosyltransferase I LPS core synthesis
   R1 inner core oligosaccharide lipid A E coli + UDPglucose => R1 glucosyl inner core oligosaccharide lipid A + H+ + UDP  (cytosol)
   Genes: ECD_RS18230

69. glucosyltransferase I LPS core synthesis
   R1 inner core oligosaccharide lipid A E coli with laurate + UDPglucose => R1 glucosyl inner core oligosaccharide lipid A with laurate + H+ + UDP  (cytosol)
   Genes: ECD_RS18230

70. phosphoethanolamine transferase  c C16 1
   2,3,2'3'-Tetrakis(beta-hydroxymyristoyl)-D-glucosaminyl-1,6-beta-D-glucosamine 1,4'-bisphosphate + Phosphatidylethanolamine (dihexadec-9enoyl, n-C16:1) => 1,2-Diacyl-sn-glycerol (dihexadec-9-enoyl, n-C16:1) + 1' Phosphoethanolamin lipidIVa  (periplasm)
   Genes: ECD_RS17755

71. Lipa core abundances
   0.375 1' Phosphoethanolamin lipidIVa + 0.625 2,3,2'3'-Tetrakis(beta-hydroxymyristoyl)-D-glucosaminyl-1,6-beta-D-glucosamine 1,4'-bisphosphate => 2 3 2'3' Tetrakis beta hydroxymyristoyl D glucosaminyl 1 6 beta D glucosamine 1 4' bisphosphate  (periplasm)

72. Lipid IVa core periplasm transport via vector periplasm to extracellular
   Periplasmic lipid A binding protein + 2 3 2'3' Tetrakis beta hydroxymyristoyl D glucosaminyl 1 6 beta D glucosamine 1 4' bisphosphate => 2 3 2'3' Tetrakis beta hydroxymyristoyl D glucosaminyl 1 6 beta D glucosamine 1 4' bisphosphate  (periplasm)
   Genes: (ECD_RS15965 and ECD_RS21730 and ECD_RS21735) or (ECD_RS15965 and ECD_RS21730 and ECD_RS21735 and ECD_RS15955)

73. phosphoethanolamine transferase  c C16 1
   1' Phosphoethanolamin lipidIVa + Phosphatidylethanolamine (dihexadec-9enoyl, n-C16:1) => 1,2-Diacyl-sn-glycerol (dihexadec-9-enoyl, n-C16:1) + 1' 4' bisphosphoethanolamin lipidIVa  (periplasm)
   Genes: ECD_RS17755

74. diphosphoethanolamine lipid IVa transport via vector periplasm to extracellular
   1' 4' bisphosphoethanolamin lipidIVa + Periplasmic lipid A binding protein => 1' 4' bisphosphoethanolamin lipidIVa  (periplasm)
   Genes: (ECD_RS15965 and ECD_RS21730 and ECD_RS21735) or (ECD_RS15965 and ECD_RS21730 and ECD_RS21735 and ECD_RS15955)

75. phosphoethanolamine transferase  c C18 1
   1' Phosphoethanolamin lipidIVa + Phosphatidylethanolamine (dioctadec-11-enoyl, n-C18:1) => 1,2-Diacyl-sn-glycerol (dioctadec-11-enoyl, n-C18:1) + 1' 4' bisphosphoethanolamin lipidIVa  (periplasm)
   Genes: ECD_RS17755

76. phosphoethanolamine transferase  c C18 1
   2,3,2'3'-Tetrakis(beta-hydroxymyristoyl)-D-glucosaminyl-1,6-beta-D-glucosamine 1,4'-bisphosphate + Phosphatidylethanolamine (dioctadec-11-enoyl, n-C18:1) => 1,2-Diacyl-sn-glycerol (dioctadec-11-enoyl, n-C18:1) + 1' Phosphoethanolamin lipidIVa  (periplasm)
   Genes: ECD_RS17755

77. Lipid IVa periplasm transport via vector periplasm to extracellular
   Periplasmic lipid A binding protein + 2,3,2'3'-Tetrakis(beta-hydroxymyristoyl)-D-glucosaminyl-1,6-beta-D-glucosamine 1,4'-bisphosphate => 2 3 2'3' Tetrakis beta hydroxymyristoyl D glucosaminyl 1 6 beta D glucosamine 1 4' bisphosphate  (periplasm)
   Genes: (ECD_RS15965 and ECD_RS21730 and ECD_RS21735) or (ECD_RS15965 and ECD_RS21730 and ECD_RS21735 and ECD_RS15955)

78. phosphoethanolamine Lipid A periplasm transport via vector periplasm to extracellular
   Periplasmic lipid A binding protein + Phosphoethanolamine KDO(2)-lipid (A) => Phosphoethanolamine KDO 2 lipid A  (periplasm)
   Genes: (ECD_RS15965 and ECD_RS21730 and ECD_RS21735) or (ECD_RS15965 and ECD_RS21730 and ECD_RS21735 and ECD_RS15955)